MNXR204369: reaction in the MetaNetX namespace

Reaction: O-3-methylbutanoyl-(R)-carnitine (MNXM1101229) + CoA (MNXM727276) = (S)-carnitine (MNXM1105736) + 3-methylbutanoyl-CoA (MNXM1363975)
Mass and charge balanced.

The same reaction in each source database:
- VMH C50CPT1: L-Carnitine + Isovaleryl-CoA => Coenzyme A + isovaleryl carnitine
